aryl-ester hydrolase
KEGG reaction R07342

Equation
Phenyl acetate + H2O <=> Phenol + Acetate

Compounds
  H2O (C00001, H2O)
  Acetate (C00033, C2H4O2)
  Phenyl acetate (C15583, C8H8O2)
  Phenol (C15584, C6H6O)

Substrate-product pairs
  Acetate / Phenyl acetate (RC00475)
  Phenyl acetate / Phenol (RC00476)

Enzymes
  arylesterase (EC 3.1.1.2)

Comment
  general reaction (see R01241 and R06893)

Cross-references
  RHEA: 17312
